Organism: Homo sapiens

Complexes listed under this subunit:
- Collagen type XI trimer variant 2: [this subunit], COL11A1 [ComplexPortal; PMID 17876790, 14755292, 1916105]

Subunit: COL5A2